Relations of Homo sapiens DNMBP-AS1 in Comparative Toxicogenomics Database, through Pathway Commons

DNMBP-AS1 is affected by aflatoxin B1 [PMID 27153756]; benzo[a]pyrene [PMID 27901495]; triclosan [PMID 30510588].